SynGO synapse annotation of Rpl27
Organism: Mus musculus
Type: Gene Ontology causal activity model
Rationale: Suppl. Table S1 row 3383. Experimental description: "In-depth protein profiling of the postsynaptic density from mouse hippocampus using data-independent acquisition proteomics."

Annotated activities:
1. activity of Rpl27 [cell fractionation, mass spectrometry: PMID 25211037]
   occurs in: synapse (part of hippocampal formation) [PMID 25211037]

Gene products: Rpl27